MNXR136937: gluconate permease

Reaction: D-gluconate [side 1] + pyrroloquinoline quinone [side 2] = D-gluconate [side 2] + pyrroloquinoline quinol [side 2]
Not balanced or not checked. Transport between compartments.
Compounds:
- D-gluconate (MNXM341; chebi:18391), C6H11O7, charge -1, SMILES O=C([O-])[C@H](O)[C@@H](O)[C@H](O)[C@H](O)CO
- pyrroloquinoline quinone (MNXM601; chebi:58442), C14H3N2O8, charge -3, SMILES O=C([O-])C1=CC2=C(N1)C1=C(N=C(C(=O)[O-])C=C1C(=O)[O-])C(=O)C2=O
- pyrroloquinoline quinol (MNXM765; chebi:77660), C14H4N2O8, charge -4, SMILES O=C([O-])C1=CC2=C(O)C([O-])=C3N=C(C(=O)[O-])C=C(C(=O)[O-])C3=C2N1

The same reaction in each source database:
- ModelSEED rxn12363 (gluconate permease; RXNIM-3902): GLCN [outside] + PQQH2 [outside] = 2 H+ [inside] + Pyrroloquinoline-quinone [outside] + GLCN [inside]
